Operon: ndk
Organism: Escherichia coli K-12 MG1655
Source: RegulonDB 14.5
Location: 2644433-2644864, reverse strand
Promoter sequences: the transcription start is the capital letter

Genes in order:
1. ndk (b2518): nucleoside diphosphate kinase

Transcription units:
- ndk; repressed by ArcA-phosphorylated. Weak evidence.
